Reaction: 3'-Phosphoadenylyl sulfate + Tyramine <-> Adenosine 3',5'-bisphosphate + Tyramine sulfate (SABIO-RK)

Homo sapiens: aryl sulfotransferase (EC 2.8.2.1), SULT1A1 (P50225). Source: Analysis of the substrate specificity of human Sulfotransferases SULT1A1 and SULT1A3: Site-directed mutagenesis and kinetic studies (PMID 10441143).
  3'-Phosphoadenylyl sulfate + Tyramine => Adenosine 3',5'-bisphosphate + Tyramine sulfate; rate law Michaelis-Menten; recombinant; pH 7, 37 °C; Vmax/Km(Tyramine) 0.0005 l g^-1 s^-1, Km(Tyramine) 0.006483 ± 0.001017 M, concentration(3'-Phosphoadenylyl sulfate) 5e-08 to 8e-06 M, Vmax 3.283e-06 ± 2.167e-07 mol s^-1 g^-1, concentration(Tyramine) 3.5e-05 to 0.024 M
  3'-Phosphoadenylyl sulfate + Tyramine => Tyramine sulfate + Adenosine 3',5'-bisphosphate
Homo sapiens: amine sulfotransferase (EC 2.8.2.3), SULT1A3 (P0DMM9). Source: Analysis of the substrate specificity of human Sulfotransferases SULT1A1 and SULT1A3: Site-directed mutagenesis and kinetic studies (PMID 10441143).
  3'-Phosphoadenylyl sulfate + Tyramine => Tyramine sulfate + Adenosine 3',5'-bisphosphate; rate law Michaelis-Menten; recombinant; pH 7, 37 °C; concentration(Tyramine) 3.5e-05 to 0.024 M, Vmax/Km(Tyramine) 0.3333 l g^-1 s^-1, Vmax 1.152e-05 ± 2.833e-07 mol s^-1 g^-1, concentration(3'-Phosphoadenylyl sulfate) 5e-08 to 8e-06 M, Km(Tyramine) 3.5e-05 ± 3e-06 M
  3'-Phosphoadenylyl sulfate + Tyramine => Adenosine 3',5'-bisphosphate + Tyramine sulfate